heterotrimeric G-protein GTPase
Rhea reaction RHEA:19669 (part 2 of 11)

Enzyme classification: EC 3.6.5.1, heterotrimeric G-protein GTPase; EC 3.6.5.n1, elongation factor 4; EC 3.6.5.2, small monomeric GTPase; EC 3.6.5.3, protein-synthesizing GTPase; EC 3.6.5.4, signal-recognition-particle GTPase; EC 3.6.5.5, dynamin GTPase; EC 3.6.5.6, tubulin GTPase
Equation: GTP + H2O = GDP + phosphate + H(+)
Participants:
- GTP [GTP(4−)]: CHEBI:37565; formula C10H12N5O14P3, charge -4; SMILES Nc1nc2c(ncn2[C@@H]2O[C@H](COP(=O)([O-])OP(=O)([O-])OP(=O)([O-])[O-])[C@@H](O)[C@H]2O)c(=O)[nH]1
- H2O [water]: CHEBI:15377; formula H2O, charge 0; SMILES O
- GDP [GDP(3−)]: CHEBI:58189; formula C10H12N5O11P2, charge -3; SMILES Nc1nc2c(ncn2[C@@H]2O[C@H](COP(=O)([O-])OP(=O)([O-])[O-])[C@@H](O)[C@H]2O)c(=O)[nH]1
- phosphate [hydrogenphosphate]: CHEBI:43474; formula HO4P, charge -2; SMILES O=P([O-])([O-])O
- H(+) [hydron]: CHEBI:15378; formula H, charge 1; SMILES [H+]
Reaction SMILES (left to right): NC1=NC2=C(N=CN2[C@@H]2O[C@H](COP(=O)([O-])OP(=O)([O-])OP(=O)([O-])[O-])[C@@H](O)[C@H]2O)C(=O)N1.[H]O[H]>>NC1=NC2=C(N=CN2[C@@H]2O[C@H](COP(=O)([O-])OP(=O)([O-])[O-])[C@@H](O)[C@H]2O)C(=O)N1.O=P([O-])([O-])O.[H+]
Status: approved, chemically balanced.
Gene Ontology function: GO:0003924 GTPase activity
Cross-references: Reactome R-HSA-8851494.6; EcoCyc RXN0-5462; MetaCyc RXN0-5462; KEGG R00335
Comment: RHEA:19669 part of RHEA:64904 RHEA:19669 part of RHEA:83279
Specific form of: a ribonucleoside 5'-triphosphate + H2O = a ribonucleoside 5'-diphosphate + phosphate + H(+) (RHEA:23680)

- Homo sapiens (Human): IRGM, Immunity-related GTPase family M protein (A1A4Y4; physiological direction left-to-right; experimental; PMID:29420192, PMID:30612879); RAB19, Ras-related protein Rab-19 (A4D1S5; physiological direction left-to-right; by similarity); TUBAL3, Tubulin alpha chain-like 3 (A6NHL2; physiological direction left-to-right; by similarity); RAP1BL, Ras-related protein Rap-1b-like protein (A6NIZ1; by similarity); GTPBP1, GTP-binding protein 1 (O00178; physiological direction left-to-right; experimental; PMID:30108131); RAB27B, Ras-related protein Rab-27B (O00194; physiological direction left-to-right; curator inference; PMID:30771381); RHOD, Rho-related GTP-binding protein RhoD (O00212; physiological direction left-to-right; by similarity); DNM1L, Dynamin-1-like protein (O00429; experimental; PMID:23977156, PMID:9422767); MRAS, Ras-related protein M-Ras (O14807; by similarity); RAB29, Ras-related protein Rab-29 (O14966; physiological direction left-to-right; by similarity); GTPBP6, GTP-binding protein 6 (O43824; physiological direction left-to-right; curator inference; PMID:33264405, PMID:34135319); OPA1, Dynamin-like GTPase OPA1, mitochondrial (O60313; experimental; PMID:20185555, PMID:28628083, PMID:28746876, PMID:32228866, PMID:32245890, PMID:32379273, PMID:37612504, PMID:37612506); EIF5B, Eukaryotic translation initiation factor 5B (O60841; physiological direction left-to-right; experimental; PMID:10659855, PMID:35732735); ENTPD3, Ectonucleoside triphosphate diphosphohydrolase 3 (O75355; physiological direction left-to-right; experimental; PMID:10231536, PMID:11300774); TPPP, Tubulin polymerization-promoting protein (O94811; physiological direction left-to-right; experimental; PMID:21316364, PMID:21995432); RHOBTB1, Rho-related BTB domain-containing protein 1 (O94844; physiological direction left-to-right; by similarity); MFN2, Mitofusin-2 (O95140; physiological direction left-to-right; experimental; PMID:28114303); RAB3D, Ras-related protein Rab-3D (O95716; physiological direction left-to-right; by similarity); RAB36, Ras-related protein Rab-36 (O95755; physiological direction left-to-right; by similarity); NRAS, GTPase NRas (P01111; by similarity); HRAS, GTPase HRas (P01112; experimental; PMID:9020151); KRAS, GTPase KRas (P01116; experimental; PMID:20949621, PMID:39809765); GNAI2, Guanine nucleotide-binding protein G(i) subunit alpha-2 (P04899; physiological direction left-to-right; experimental; PMID:12359238); RHOC, Rho-related GTP-binding protein RhoC (P08134; physiological direction left-to-right; by similarity); GNAO1, Guanine nucleotide-binding protein G(o) subunit alpha (P09471; physiological direction left-to-right; experimental; PMID:39103320); RAB40AL, Ras-related protein Rab-40A-like (P0C0E4; physiological direction left-to-right; by similarity); TUBA3C, Tubulin alpha-3C chain (P0DPH7; physiological direction left-to-right; by similarity); TUBA3D, Tubulin alpha-3D chain (P0DPH8; physiological direction left-to-right; by similarity); RAP2A, Ras-related protein Rap-2a (P10114; experimental; PMID:1900290); RRAS, Ras-related protein R-Ras (P10301; physiological direction left-to-right; experimental; PMID:39809765); RALA, Ras-related protein Ral-A (P11233; physiological direction left-to-right; experimental; PMID:30500825); RALB, Ras-related protein Ral-B (P11234; curator inference); GNAT1, Guanine nucleotide-binding protein G(t) subunit alpha-1 (P11488; physiological direction left-to-right; by similarity); EEF2, Elongation factor 2 (P13639; physiological direction left-to-right; curator inference; PMID:26593721); RAC2, Ras-related C3 botulinum toxin substrate 2 (P15153; physiological direction left-to-right; experimental; PMID:30723080); GSPT1, Eukaryotic peptide chain release factor GTP-binding subunit ERF3A (P15170; physiological direction left-to-right; experimental; PMID:16777602, PMID:15987998); RHOQ, Rho-related GTP-binding protein RhoQ (P17081; physiological direction left-to-right; by similarity); GNAT2, Guanine nucleotide-binding protein G(t) subunit alpha-2 (P19087; physiological direction left-to-right; by similarity); RAB3A, Ras-related protein Rab-3A (P20336; physiological direction left-to-right; experimental; PMID:2501306); RAB3B, Ras-related protein Rab-3B (P20337; physiological direction left-to-right; curator inference; PMID:35871249); RAB4A, Ras-related protein Rab-4A (P20338; physiological direction left-to-right; curator inference; PMID:15907487, PMID:16034420); RAB5A, Ras-related protein Rab-5A (P20339; physiological direction left-to-right; experimental; PMID:15378032, PMID:16086013, PMID:17562788); RAB6A, Ras-related protein Rab-6A (P20340; physiological direction left-to-right; experimental; PMID:16332443); GNA11, Guanine nucleotide-binding protein subunit alpha-11 (P29992; physiological direction left-to-right; by similarity); GBP1, Guanylate-binding protein 1 (P32455; physiological direction left-to-right; experimental; PMID:10676968, PMID:16511497, PMID:28645896, PMID:32510692, PMID:39394410, PMID:32581219); GBP2, Guanylate-binding protein 2 (P32456; experimental; PMID:8706832); ARL2, ADP-ribosylation factor-like protein 2 (P36404; physiological direction left-to-right; by similarity); ARL3, ADP-ribosylation factor-like protein 3 (P36405; physiological direction left-to-right; by similarity); GNAL, Guanine nucleotide-binding protein G(olf) subunit alpha (P38405; physiological direction left-to-right; by similarity); EIF2S3, Eukaryotic translation initiation factor 2 subunit 3 (P41091; by similarity); TUFM, Elongation factor Tu, mitochondrial (P49411; physiological direction left-to-right; by similarity); ENTPD1, Ectonucleoside triphosphate diphosphohydrolase 1 (P49961; physiological direction left-to-right; experimental; PMID:8529670, PMID:8626624); GNAQ, Guanine nucleotide-binding protein G(q) subunit alpha (P50148; physiological direction left-to-right; experimental; PMID:37991948); DNM2, Dynamin-2 (P50570; physiological direction left-to-right; experimental; PMID:34744632); RAB5C, Ras-related protein Rab-5C (P51148; physiological direction left-to-right; experimental; PMID:16086013, PMID:17562788); RAB7A, Ras-related protein Rab-7a (P51149; physiological direction left-to-right; experimental; PMID:20028791); RAB9A, Ras-related protein Rab-9A (P51151; physiological direction left-to-right; by similarity); RAB13, Ras-related protein Rab-13 (P51153; physiological direction left-to-right; curator inference; PMID:15528189); RAB28, Ras-related protein Rab-28 (P51157; physiological direction left-to-right; experimental; PMID:8647132); RAB27A, Ras-related protein Rab-27A (P51159; physiological direction left-to-right; curator inference; PMID:12531900, PMID:15548590); DAP3, Small ribosomal subunit protein mS29 (P51398; curator inference; PMID:39701103); RND2, Rho-related GTP-binding protein RhoN (P52198; physiological direction left-to-right; by similarity); DRG2, Developmentally-regulated GTP-binding protein 2 (P55039; physiological direction left-to-right; experimental; PMID:29915238); RAB38, Ras-related protein Rab-38 (P57729; physiological direction left-to-right; by similarity); RAB25, Ras-related protein Rab-25 (P57735; physiological direction left-to-right; by similarity); EEFSEC, Selenocysteine-specific elongation factor (P57772; physiological direction left-to-right; experimental; PMID:27708257, PMID:35709277); RAB15, Ras-related protein Rab-15 (P59190; physiological direction left-to-right; by similarity); RAC3, Ras-related C3 botulinum toxin substrate 3 (P60763; physiological direction left-to-right; experimental; PMID:16982419); CDC42, Cell division control protein 42 homolog (P60953; physiological direction left-to-right; experimental; PMID:21565175, PMID:23940119); RAB8A, Ras-related protein Rab-8A (P61006; physiological direction left-to-right; curator inference; PMID:19864458); SRP54, Signal recognition particle subunit SRP54 (P61011; physiological direction left-to-right; experimental; PMID:28972538); RAB4B, Ras-related protein Rab-4B (P61018; physiological direction left-to-right; by similarity); RAB2A, Ras-related protein Rab-2A (P61019; physiological direction left-to-right; by similarity); RAB5B, Ras-related protein Rab-5B (P61020; physiological direction left-to-right; experimental; PMID:16086013, PMID:17562788); RAB10, Ras-related protein Rab-10 (P61026; physiological direction left-to-right; experimental; PMID:20937701); RAB14, Ras-related protein Rab-14 (P61106; physiological direction left-to-right; experimental; PMID:22595670); ABCE1, ATP-binding cassette sub-family E member 1 (P61221; experimental; PMID:20122402); RAP1B, Ras-related protein Rap-1b (P61224; experimental; PMID:18309292); RAP2B, Ras-related protein Rap-2b (P61225; by similarity); RHOA, Transforming protein RhoA (P61586; physiological direction left-to-right; experimental; PMID:21565175, PMID:23940119); RND3, Rho-related GTP-binding protein RhoE (P61587; physiological direction left-to-right; by similarity); RRAS2, Ras-related protein R-Ras2 (P62070; physiological direction left-to-right; experimental; PMID:31130282, PMID:39809765); ARF6, ADP-ribosylation factor 6 (P62330; physiological direction left-to-right; experimental; PMID:32103017); RAB11A, Ras-related protein Rab-11A (P62491; physiological direction left-to-right; by similarity); RHOB, Rho-related GTP-binding protein RhoB (P62745; physiological direction left-to-right; by similarity); RAB1A, Ras-related protein Rab-1A (P62820; physiological direction left-to-right; experimental; PMID:22939626); RAN, GTP-binding nuclear protein Ran (P62826; physiological direction left-to-right; experimental; PMID:26272610, PMID:8636225); RAP1A, Ras-related protein Rap-1A (P62834; by similarity); RAC1, Ras-related C3 botulinum toxin substrate 1 (P63000; physiological direction left-to-right; experimental; PMID:21565175); GNAS, Guanine nucleotide-binding protein G(s) subunit alpha isoforms short (P63092; physiological direction left-to-right; experimental; PMID:10200251, PMID:17110384); GNAI1, Guanine nucleotide-binding protein G(i) subunit alpha-1 (P63096; physiological direction left-to-right; experimental; PMID:33762731); EEF1A1, Elongation factor 1-alpha 1 (P68104; physiological direction left-to-right; curator inference; PMID:26593721); TUBA1B, Tubulin alpha-1B chain (P68363; physiological direction left-to-right; experimental; PMID:34996871, PMID:38609661); TUBA4A, Tubulin alpha-4A chain (P68366; physiological direction left-to-right; by similarity); ARF1, ADP-ribosylation factor 1 (P84077; experimental; PMID:10022920, PMID:10102276, PMID:15107860, PMID:8253837); RHOG, Rho-related GTP-binding protein RhoG (P84095; physiological direction left-to-right; by similarity); DNM1, Dynamin-1 (Q05193; physiological direction left-to-right; experimental; PMID:15703209, PMID:20428113, PMID:8910402, PMID:9362482); EEF1A2, Elongation factor 1-alpha 2 (Q05639; physiological direction left-to-right; by similarity); RAB40B, Ras-related protein Rab-40B (Q12829; physiological direction left-to-right; by similarity); RAB31, Ras-related protein Rab-31 (Q13636; physiological direction left-to-right; experimental; PMID:11784320); RAB32, Ras-related protein Rab-32 (Q13637; physiological direction left-to-right; experimental; PMID:11784320, PMID:21808068); RAB33A, Ras-related protein Rab-33A (Q14088; physiological direction left-to-right; by similarity); BMS1, Ribosome biogenesis protein BMS1 homolog (Q14692; physiological direction left-to-right; by similarity); RAB39A, Ras-related protein Rab-39A (Q14964; physiological direction left-to-right; by similarity); RAB35, Ras-related protein Rab-35 (Q15286; physiological direction left-to-right; experimental; PMID:30905672); RHEB, GTP-binding protein Rheb (Q15382; physiological direction left-to-right; experimental; PMID:15340059, PMID:22819219); RHOH, Rho-related GTP-binding protein RhoH (Q15669; physiological direction left-to-right; by similarity); RAB30, Ras-related protein Rab-30 (Q15771; physiological direction left-to-right; experimental; PMID:16086013); RAB11B, Ras-related protein Rab-11B (Q15907; physiological direction left-to-right; curator inference; PMID:16545962); EIF2S3B, Eukaryotic translation initiation factor 2 subunit 3B (Q2VIR3; by similarity); RABL6, Rab-like protein 6 (Q3YEC7; physiological direction left-to-right; curator inference; PMID:17962191, PMID:19433581); ZNG1F, Zinc-regulated GTPase metalloprotein activator 1F (Q4V339; physiological direction left-to-right; by similarity); RAB6D, Ras-related protein Rab-6D (Q53S08; physiological direction left-to-right; by similarity); RABL3, Rab-like protein 3 (Q5HYI8; physiological direction left-to-right; by similarity); RAB41, Ras-related protein Rab-41 (Q5JT25; physiological direction left-to-right; by similarity); ZNG1C, Zinc-regulated GTPase metalloprotein activator 1C (Q5JTY5; physiological direction left-to-right; by similarity); GNAS, Guanine nucleotide-binding protein G(s) subunit alpha isoforms XLas (Q5JWF2; physiological direction left-to-right; by similarity); ZNG1E, Zinc-regulated GTPase metalloprotein activator 1E (Q5RIA9; physiological direction left-to-right; by similarity); LRRK2, Leucine-rich repeat serine/threonine-protein kinase 2 (Q5S007; experimental; PMID:18230735, PMID:26824392, PMID:28720718, PMID:29125462, PMID:29212815, PMID:38127736); RRAGB, Ras-related GTP-binding protein B (Q5VZM2; physiological direction left-to-right; experimental; PMID:23723238, PMID:24095279); ATL3, Atlastin-3 (Q6DD88; physiological direction left-to-right; experimental; PMID:28602821, PMID:34546351, PMID:37102997); RAB12, Ras-related protein Rab-12 (Q6IQ22; physiological direction left-to-right; by similarity); IRGC, Interferon-inducible GTPase 5 (Q6NXR0; physiological direction left-to-right; by similarity); TUBA3E, Tubulin alpha-3E chain (Q6PEY2; physiological direction left-to-right; by similarity); RASL11A, Ras-like protein family member 11A (Q6T310; by similarity); GBP6, Guanylate-binding protein 6 (Q6ZN66; by similarity); TUBA1A, Tubulin alpha-1A chain (Q71U36; physiological direction left-to-right; by similarity); RHOU, Rho-related GTP-binding protein RhoU (Q7L0Q8; physiological direction left-to-right; by similarity); RRAGA, Ras-related GTP-binding protein A (Q7L523; physiological direction left-to-right; experimental; PMID:32868926, PMID:24095279); EFL1, Elongation factor-like GTPase 1 (Q7Z2Z2; physiological direction left-to-right; experimental; PMID:21536732); ERAS, GTPase ERas (Q7Z444; by similarity); RAB44, Ras-related protein Rab-44 (Q7Z6P3; physiological direction left-to-right; by similarity); RAB43, Ras-related protein Rab-43 (Q86YS6; physiological direction left-to-right; experimental; PMID:16086013, PMID:17562788); ZNG1B, Zinc-regulated GTPase metalloprotein activator 1B (Q8IUF1; physiological direction left-to-right; by similarity); MMAA, Methylmalonic aciduria type A protein, mitochondrial (Q8IVH4; experimental; PMID:20876572, PMID:21138732, PMID:28497574, PMID:28943303); MFN1, Mitofusin-1 (Q8IWA4; experimental; PMID:27920125, PMID:28114303); RHOT2, Mitochondrial Rho GTPase 2 (Q8IXI1; physiological direction left-to-right; by similarity); RHOT1, Mitochondrial Rho GTPase 1 (Q8IXI2; physiological direction left-to-right; experimental; PMID:30513825); GSPT2, Eukaryotic peptide chain release factor GTP-binding subunit ERF3B (Q8IYD1; physiological direction left-to-right; curator inference; PMID:15987998); RASEF, Ras and EF-hand domain-containing protein (Q8IZ41; physiological direction left-to-right; curator inference; PMID:17448446); GTPBP8, GTP-binding protein 8 (Q8N3Z3; physiological direction left-to-right; experimental; PMID:37971521, PMID:38969660); GUF1, Translation factor GUF1, mitochondrial (Q8N442; by sequence model); RAB42, Ras-related protein Rab-42 (Q8N4Z0; physiological direction left-to-right; by similarity); GBP7, Guanylate-binding protein 7 (Q8N8V2; physiological direction left-to-right; by similarity); ATL2, Atlastin-2 (Q8NHH9; physiological direction left-to-right; experimental; PMID:22065636); RHEBL1, GTPase RhebL1 (Q8TAI7; physiological direction left-to-right; by similarity); RAB2B, Ras-related protein Rab-2B (Q8WUD1; physiological direction left-to-right; curator inference; PMID:26209634); ATL1, Atlastin-1 (Q8WXF7; physiological direction left-to-right; experimental; PMID:14506257, PMID:38509071); RAB40A, Ras-related protein Rab-40A (Q8WXH6; physiological direction left-to-right; by similarity); RND1, Rho-related GTP-binding protein Rho6 (Q92730; physiological direction left-to-right; by similarity); RASL10A, Ras-like protein family member 10A (Q92737; by similarity); RAB1C, Putative Ras-related protein Rab-1C (Q92928; by similarity); RAB8B, Ras-related protein Rab-8B (Q92930; physiological direction left-to-right; by similarity); RIT1, GTP-binding protein Rit1 (Q92963; experimental; PMID:10545207); RAB24, Ras-related protein Rab-24 (Q969Q5; physiological direction left-to-right; by similarity); GFM2, Ribosome-releasing factor 2, mitochondrial (Q969S9; physiological direction left-to-right; experimental; PMID:19716793); GTPBP3, 5-taurinomethyluridine-[tRNA] synthase subunit GTPB3, mitochondrial (Q969Y2; physiological direction left-to-right; experimental; PMID:29390138, PMID:33619562); RERG, Ras-related and estrogen-regulated growth inhibitor (Q96A58; experimental; PMID:11533059); RAB37, Ras-related protein Rab-37 (Q96AX2; physiological direction left-to-right; experimental; PMID:38536817); RAB39B, Ras-related protein Rab-39B (Q96DA2; physiological direction left-to-right; by similarity); RAB3C, Ras-related protein Rab-3C (Q96E17; physiological direction left-to-right; by similarity); DIRAS2, GTP-binding protein Di-Ras2 (Q96HU8; experimental; PMID:12194967); RHOV, Rho-related GTP-binding protein RhoV (Q96L33; physiological direction left-to-right; by similarity); GBP5, Guanylate-binding protein 5 (Q96PP8; physiological direction left-to-right; experimental; PMID:20180847, PMID:22461501, PMID:26996307, PMID:33876762); GBP4, Guanylate-binding protein 4 (Q96PP9; by similarity); GFM1, Elongation factor G, mitochondrial (Q96RP9; physiological direction left-to-right; curator inference; PMID:19716793); RAB40C, Ras-related protein Rab-40C (Q96S21; physiological direction left-to-right; experimental; PMID:29156729); RASL10B, Ras-like protein family member 10B (Q96S79; by similarity); RIT2, GTP-binding protein Rit2 (Q99578; by similarity); RASL11B, Ras-like protein family member 11B (Q9BPW5; by similarity); TUBA1C, Tubulin alpha-1C chain (Q9BQE3; physiological direction left-to-right; by similarity); ZNG1A, Zinc-regulated GTPase metalloprotein activator 1A (Q9BRT8; physiological direction left-to-right; by similarity); NTPCR, Cancer-related nucleoside-triphosphatase (Q9BSD7; physiological direction left-to-right; experimental; PMID:17291528); CRACR2A, EF-hand calcium-binding domain-containing protein 4B (Q9BSW2; physiological direction left-to-right; experimental; PMID:27016526); RHOBTB2, Rho-related BTB domain-containing protein 2 (Q9BYZ6; physiological direction left-to-right; by similarity); RAB34, Ras-related protein Rab-34 (Q9BZG1; physiological direction left-to-right; by similarity); RAB33B, Ras-related protein Rab-33B (Q9H082; physiological direction left-to-right; experimental; PMID:21808068); LSG1, Large subunit GTPase 1 homolog (Q9H089; experimental; PMID:16209721); RAB6C, Ras-related protein Rab-6C (Q9H0N0; physiological direction left-to-right; by similarity); GBP3, Guanylate-binding protein 3 (Q9H0R5; by similarity); RAB17, Ras-related protein Rab-17 (Q9H0T7; physiological direction left-to-right; by similarity); RAB1B, Ras-related protein Rab-1B (Q9H0U4; physiological direction left-to-right; experimental; PMID:23236136, PMID:9437002); RHOJ, Rho-related GTP-binding protein RhoJ (Q9H4E5; physiological direction left-to-right; by similarity); MTG2, Mitochondrial ribosome-associated GTPase 2 (Q9H4K7; physiological direction left-to-right; experimental; PMID:17054726, PMID:23396448, PMID:33283228); RERGL, Ras-related and estrogen-regulated growth inhibitor-like protein (Q9H628; by similarity); TUBA4B, Tubulin-like protein alpha-4B (Q9H853; physiological direction left-to-right; by similarity); GPN2, GPN-loop GTPase 2 (Q9H9Y4; physiological direction left-to-right; by similarity); RRAGC, Ras-related GTP-binding protein C (Q9HB90; physiological direction left-to-right; experimental; PMID:11073942, PMID:32868926, PMID:24095279); RHOF, Rho-related GTP-binding protein RhoF (Q9HBH0; physiological direction left-to-right; by similarity); GPN1, GPN-loop GTPase 1 (Q9HCN4; physiological direction left-to-right; experimental; PMID:11058119, PMID:20855544, PMID:28153773); RAB18, Ras-related protein Rab-18 (Q9NP72; physiological direction left-to-right; experimental; PMID:24891604); RAB9B, Ras-related protein Rab-9B (Q9NP90; physiological direction left-to-right; by similarity); RRAGD, Ras-related GTP-binding protein D (Q9NQL2; physiological direction left-to-right; curator inference; PMID:24095279); ENTPD7, Ectonucleoside triphosphate diphosphohydrolase 7 (Q9NQZ7; experimental; PMID:11278936); SAR1A, Small COPII coat GTPase SAR1A (Q9NR31; physiological direction left-to-right; experimental; PMID:32358066, PMID:36369712); RAB6B, Ras-related protein Rab-6B (Q9NRW1; physiological direction left-to-right; curator inference; PMID:16790928); ARL8B, ADP-ribosylation factor-like protein 8B (Q9NVJ2; physiological direction left-to-right; experimental; PMID:15331635, PMID:16537643); RAB20, Ras-related protein Rab-20 (Q9NX57; physiological direction left-to-right; by similarity); TUBA8, Tubulin alpha-8 chain (Q9NY65; physiological direction left-to-right; by similarity); RASL12, Ras-like protein family member 12 (Q9NYN1; by similarity); RABL2A, Rab-like protein 2A (Q9UBK7; physiological direction left-to-right; by similarity); GPN3, GPN-loop GTPase 3 (Q9UHW5; physiological direction left-to-right; by similarity); RAB21, Ras-related protein Rab-21 (Q9UL25; physiological direction left-to-right; by similarity); RAB22A, Ras-related protein Rab-22A (Q9UL26; physiological direction left-to-right; by similarity); RAB23, Ras-related protein Rab-23 (Q9ULC3; physiological direction left-to-right; experimental; PMID:22365972); RAB26, Ras-related protein Rab-26 (Q9ULW5; physiological direction left-to-right; by similarity); RABL2B, Rab-like protein 2B (Q9UNT1; physiological direction left-to-right; curator inference; PMID:28625565); DNM3, Dynamin-3 (Q9UQ16; physiological direction left-to-right; by similarity); ENTPD4, Ectonucleoside triphosphate diphosphohydrolase 4 (Q9Y227; physiological direction left-to-right; experimental; PMID:10858452); DRG1, Developmentally-regulated GTP-binding protein 1 (Q9Y295; physiological direction left-to-right; experimental; PMID:29915238); RAP2C, Ras-related protein Rap-2c (Q9Y3L5; by similarity); HBS1L, HBS1-like protein (Q9Y450; physiological direction left-to-right; by similarity); ENTPD2, Ectonucleoside triphosphate diphosphohydrolase 2 (Q9Y5L3; physiological direction left-to-right; experimental; PMID:10510450); SAR1B, Small COPII coat GTPase SAR1B (Q9Y6B6; physiological direction left-to-right; experimental; PMID:32358066, PMID:36369712)
- Magnetospirillum gryphiswaldense (strain DSM 6361 / JCM 21280 / NBRC 15271 / MSR-1): ftsZ-like, FtsZ-like protein (Q3BK72; experimental; PMID:20023033)
